SYN8 (SGD:S000000012)
Organism: Saccharomyces cerevisiae S288C
Type: Gene Ontology causal activity model

Annotated activities:
- SYN8 has SNAP receptor activity [PMID 12453154]
- SYN8 acts in Golgi to vacuole transport [PMID 12453154]
Other statements:
- SYN8 (located in endosome) [PMID 12453154]